Fructose metabolism in Oryctolagus cuniculus (Rabbit)

Class: Carbohydrate metabolism

Member: Fructose-bisphosphate aldolase B, gene ALDOB, UniProt P79226, EC 4.1.2.13
  beta-D-fructose 1,6-bisphosphate <=> D-glyceraldehyde 3-phosphate + dihydroxyacetone phosphate [RHEA:14729]
  beta-D-fructose 1-phosphate <=> D-glyceraldehyde + dihydroxyacetone phosphate [RHEA:30851]
  Location: Cytoplasm, cytosol. Cytoplasm, cytoskeleton, microtubule organizing center, centrosome, centriolar satellite
  Evidence for the pathway: by similarity
